Angiotensin (1-7) levels diminished
Key event 1935, AOP-Wiki

Level of organisation: Molecular

Part of:
- ACE2 downregulation following SARS-CoV-2 infection triggers dysregulation of RAAS and can lead to heart failure. (AOP 427, as key event)